Text mining of the figure suggests these Homo sapiens genes: HLA-DRA, HLA-DRB1, HLA-DRB3, HLA-DRB4, HLA-DRB5, HLA-DMA, ERVK-8, ERVK-10, ERVK-9, ERVK-21, ERVK-18, ERVK-25, ERVK-24, ERVK-19

Caption: Figure 1. Antigen presentation pathway by MHC Class II. The MHC II-related proteins are synthesized in the endoplasmic reticulum (ER). Three MHC Class II αβ heterodimers bind to a trimer of invariant chains, thus forming a nonameric complex. That complex is directed to the multivesicular bodies (MVBs) directly via the trans-Golgi network or from the cell surface. In the MVBs, proteases degrade the invariant chain until only a small fragment called CLIP remains in the peptide-binding groove. Degradative processes in the acidic compartment generate peptides from the material acquired through phagocytosis or autophagy. The non-classical MHC Class II HLA-DM and -DO dimerize in the ER and localize in MVBs. Free HLA-DM interacts with HLA-DR and mediate peptide exchange following the inward budding of the limiting membrane. The peptide-loaded MHC Class II can then egress to the cell surface where antigen presentation takes place.
Paper: Targeting the MHC Class II antigen presentation pathway in cancer immunotherapy. Jacques Thibodeau, et al. Oncoimmunology. 2012 Sep 1;1(6):908-916. PMC3489746, F1
Pathway figure: Targeting the MHC Class II antigen presentation pathway in cancer immunotherapy
